MNXR201304: reaction in the MetaNetX namespace

Reaction: phlorizin + H2O = beta-D-glucose + phloretin
Mass and charge balanced.
Compounds:
- phlorizin (MNXM12641; chebi:8113), C21H24O10, charge 0, SMILES O=C(CCC1=CC=C(O)C=C1)C1=C(O)C=C(O)C=C1O[C@@H]1O[C@H](CO)[C@@H](O)[C@H](O)[C@H]1O
- H2O (WATER; mnx:WATER), H2O, charge 0, SMILES [H]O[H]
- beta-D-glucose (MNXM1364060; chebi:15903), C6H12O6, charge 0, SMILES OC[C@H]1O[C@@H](O)[C@H](O)[C@@H](O)[C@@H]1O
- phloretin (MNXM3336; chebi:17276), C15H14O5, charge 0, SMILES O=C(CCC1=CC=C(O)C=C1)C1=C(O)C=C(O)C=C1O

The same reaction in each source database:
- Rhea 69639: phlorizin + H2O = phloretin + beta-D-glucose
